rdh10a (ZFIN:ZDB-GENE-070112-2242)
Organism: Danio rerio
Type: Gene Ontology causal activity model

Annotated activities:
- rdh10a acts causally upstream of or within retinoic acid biosynthetic process [mutant phenotype: PMID 26394147]